Pathway figure: Flowchart of the hypothesised intracellular pathway after LPS stimulation of MonoMac6 cells
Paper: ZNF580 – a brake on Interleukin-6. Philipp Stenzel, et al. J Inflamm (Lond). 2018;15:20. PMC6198383, F6
Text mining of the figure suggests these Homo sapiens genes: REL, NFKB1, IRF6, RELA, RELB, NFKB2, IL6

Caption: Flowchart of the hypothesised intracellular pathway after LPS stimulation of MonoMac6 cells. Stimulation with LPS led to a rapid increase in the expression and secretion of IL-6. Since ZNF580 was elevated during this time, induction of IL-6 must be via other factors, e. g. NFκB. The early increase of ZNF580 could temporally limit the initial transient peak of IL-6 production. Since ZNF580 showed a biphasic response to LPS, its decrease later supports continued production of IL-6
